Distribution of Triterpenoids and Steroids in Developing Rugosa Rose (Rosa rugosa Thunb.) Accessory Fruit
Distribution of Triterpenoids and Steroids in Developing Rugosa Rose (Rosa rugosa Thunb.) Accessory Fruit. Soyol Dashbaldan, et al. Molecules. 2021 Sep;26(17):5158. PMC8433923, F3

The simplified putative biosynthetic pathway of sterols and steroids in rugosa rose (Rosa rugosa Thunb.) accessory fruits. The chemical structures of detected compounds are presented, whereas other important intermediates required in the pathway as branching points are incorporated in the scheme only as names. Both steroid ketones, stigmasta-3.5-dien-7-one and sitostenone, can be derived from sitosterol and stigmasterol.
